Fibrin (cpd27068) in ModelSEED biochemistry

formula C4H5N2O2R4, charge 1; SMILES *[NH2+][C@@H](*)C(=O)N[C@@H](*)C(*)=O

Synonyms: Chymotrypsin-C-Substrates; Chymotrypsin-Substrates; Metridin-Substrates; Trypsin-Substrates; a chymotrypsin C substrate; a chymotrypsin substrate; a fibrin; a metridin substrate

MetaCyc Chymotrypsin-C-Substrates, Chymotrypsin-Substrates, Fibrin

Formed in:
- Fibrinogen <=> Fibrin + Fibrinopeptide-A + Fibrinopeptide-B (rxn18098, EC 3.4.21.5)
- 2 H2O + Fibrinogen <=> Fibrin + Fibrinopeptide-A + Fibrinopeptide-B (rxn42665, EC 3.4.21.5)
Consumed in:
- Fibrin <=> Peptides (rxn18104, EC 3.4.21.7)
- H2O + Fibrin <=> N-Terminal amino acid + Peptides-holder (rxn43000, EC 3.4.21.1, 3.4.21.2)